Ortholog: E3 ubiquitin-protein ligase RNF181
KEGG ortholog K22378
Symbol: RNF181
EC: 2.3.2.27

[Functional classification]
KEGG Orthology (KO) > Brite Hierarchies > Protein families: genetic information processing > Ubiquitin system
Enzymes > 2. Transferases > 2.3  Acyltransferases > 2.3.2  Aminoacyltransferases > 2.3.2.27  RING-type E3 ubiquitin transferase
Ubiquitin system > Ubiquitin ligases (E3) > Single Ring-finger type E3 > Other single Ring-finger type E3

[Genes in model organisms]
Homo sapiens (human): RNF181
Mus musculus (house mouse): Rnf181
Drosophila melanogaster (fruit fly): CG7694
Rattus norvegicus (rat): Rnf181
Danio rerio (zebrafish): rnf181
Oryza sativa japonica (Japanese rice): 107278093

[References]
Brophy TM et al. RN181, a novel ubiquitin E3 ligase that interacts with the KVGFFKR motif of platelet integrin alpha(IIb)beta3. Biochem Biophys Res Commun 369:1088-93 (2008) doi:10.1016/j.bbrc.2008.02.142
